ModelSEED model template for Gram-positive bacteria, version 7. Each reaction is followed by the functional roles that bring it into a model.

NAD + CoA + 3-Oxo-2-methylpropanoate <=> NADH + CO2 + Propionyl-CoA (rxn00671; conditional)
  requires: Methylmalonate-semialdehyde dehydrogenase [inositol] (EC 1.2.1.27) OR Methylmalonate-semialdehyde dehydrogenase (EC 1.2.1.27)
FADH2 + Methacrylyl-CoA => FAD + H+ + Isobutyryl-CoA (rxn01924; conditional)
  requires: Branched-chain acyl-CoA dehydrogenase (EC 1.3.99.12) OR Probable acyl-CoA dehydrogenase (EC 1.3.99.3)
ALCTT <=> 2-Oxo-3-hydroxyisovalerate (rxn02187; conditional)
  requires: Ketol-acid reductoisomerase (EC 1.1.1.86)
FADH2 + Tiglyl-CoA => FAD + H+ + 2-Methylbutyryl-CoA (rxn02270; conditional)
  requires: Branched-chain acyl-CoA dehydrogenase (EC 1.3.99.12) OR Probable acyl-CoA dehydrogenase (EC 1.3.99.3)
2-Oxoglutarate + 4-Hydroxy-L-glutamate <=> L-Glutamate + 4-Hydroxy-2-oxoglutarate (rxn02339; conditional)
  requires: 4-hydroxyglutamate transaminase (EC 2.6.1.23)
CoA + Pyruvate + Oxidizedferredoxin => CO2 + Acetyl-CoA + H+ + Reducedferredoxin (rxn05938; conditional)
Homocysteine + S-Methyl-L-methionine <=> 2 L-Methionine + H+ (rxn08703; conditional)
  requires: Homocysteine S-methyltransferase (EC 2.1.1.10)
H2O [cytosol] + ATP [cytosol] + L-Methionine [extracellular] => ADP [cytosol] + Phosphate [cytosol] + L-Methionine [cytosol] + H+ [cytosol] (rxn05219; conditional)
  requires: Methionine ABC transporter substrate-binding protein AND Methionine ABC transporter permease protein AND RTX toxin transporter, ATP-binding protein AND Methionine ABC transporter ATP-binding protein
Acetyl-CoA + Spermidine => CoA + H+ + N1-Acetylspermidine (rxn09264; conditional)
  requires: Spermidine N1-acetyltransferase (EC 2.3.1.57)
Acetyl-CoA + Spermidine => CoA + H+ + N8-Acetylspermidine (rxn09265; conditional)
  requires: Spermidine N1-acetyltransferase (EC 2.3.1.57)
L-Serine + Homocysteine <=> H2O + Cystathionine (rxn00953; conditional)
  requires: Cystathionine beta-synthase (EC 4.2.1.22)
O2 + L-Phenylalanine + Tetrahydrobiopterin => L-Tyrosine + 4a-Hydroxytetrahydrobiopterin (rxn04989; conditional)
  requires: Phenylalanine-4-hydroxylase (EC 1.14.16.1)
H+ [extracellular] + L-Tyrosine [extracellular] <=> H+ [cytosol] + L-Tyrosine [cytosol] (rxn05301; conditional)
  requires: Aromatic amino acid transport protein aroP OR Tyrosine-specific transport protein
H2O [cytosol] + ATP [cytosol] + L-Lysine [extracellular] => ADP [cytosol] + Phosphate [cytosol] + L-Lysine [cytosol] + H+ [cytosol] (rxn05151; conditional)
  requires: (Lysine-arginine-ornithine-binding periplasmic protein precursor (TC 3.A.1.3.1) AND Lysine-arginine-ornithine-binding ABC transporter, substrate-binding protein ArgT (TC 3.A.1.3.1)) OR (Histidine ABC transporter, permease protein HisQ (TC 3.A.1.3.1) AND Histidine ABC transporter, permease protein HisM (TC 3.A.1.3.1) AND Histidine ABC transporter, ATP-binding protein HisP (TC 3.A.1.3.1) AND Histidine ABC transporter, substrate-binding protein HisJ (TC 3.A.1.3.1) AND Histidine ABC transporter, histidine-binding periplasmic protein precursor HisJ (TC 3.A.1.3.1))
H2O [cytosol] + ATP [cytosol] + Sulfate [extracellular] => ADP [cytosol] + Phosphate [cytosol] + Sulfate [cytosol] + H+ [cytosol] (rxn05153; conditional)
  requires: Sulfate transporter, CysZ-type OR (Sulfate transport system permease protein CysT AND Sulfate transport system permease protein CysW AND Sulfate and thiosulfate import ATP-binding protein CysA (EC 3.6.3.25) AND Sulfate and thiosulfate binding protein CysP)
Sulfate [extracellular] + H+ [extracellular] <=> Sulfate [cytosol] + H+ [cytosol] (rxn05651; conditional)
  requires: Sulfate permease, Pit-type OR Sulfate permease
H2O + ATP + GTP + Sulfate => Phosphate + PPi + GDP + H+ + APS (rxn09240; conditional)
  requires: Sulfate adenylyltransferase subunit 1 (EC 2.7.7.4) AND Sulfate adenylyltransferase subunit 2 (EC 2.7.7.4)
APS + trdrd => AMP + H+ + Sulfite + trdox (rxn05256; conditional)
  requires: Adenylyl-sulfate reductase [thioredoxin] (EC 1.8.4.10) AND Phosphoadenylyl-sulfate reductase [thioredoxin] (EC 1.8.4.8)
H2O [cytosol] + ATP [cytosol] + L-Arginine [extracellular] => ADP [cytosol] + Phosphate [cytosol] + L-Arginine [cytosol] + H+ [cytosol] (rxn05154; conditional)
  requires: Arginine ABC transporter, ATP-binding protein ArtP AND Arginine ABC transporter, periplasmic arginine-binding protein ArtI AND Arginine ABC transporter, substrate-binding protein ArtJ AND Arginine ABC transporter, substrate-binding protein ArtI AND Arginine ABC transporter, permease protein ArtQ AND Arginine/ornithine ABC transporter, permease protein AotM AND Arginine ABC transporter, permease protein ArtM AND Arginine/ornithine ABC transporter, permease protein AotQ AND Arginine/ornithine ABC transporter, substrate-binding protein AotJ AND Arginine ABC transporter, periplasmic arginine-binding protein ArtJ AND Arginine/ornithine ABC transporter, ATP-binding protein AotP AND Arginine/ornithine ABC transporter, periplasmic arginine/ornithine binding protein
L-Arginine [extracellular] + H+ [extracellular] <=> L-Arginine [cytosol] + H+ [cytosol] (rxn05303; conditional)
  requires: Arginine permease RocE
H2O [cytosol] + ATP [cytosol] + Ornithine [extracellular] => ADP [cytosol] + Phosphate [cytosol] + Ornithine [cytosol] + H+ [cytosol] (rxn05156; conditional)
  requires: Arginine/ornithine ABC transporter, periplasmic arginine/ornithine binding protein AND Histidine ABC transporter, permease protein HisQ (TC 3.A.1.3.1) AND Histidine ABC transporter, permease protein HisM (TC 3.A.1.3.1) AND Histidine ABC transporter, ATP-binding protein HisP (TC 3.A.1.3.1) AND Histidine ABC transporter, substrate-binding protein HisJ (TC 3.A.1.3.1) AND Arginine/ornithine ABC transporter, permease protein AotM AND Arginine/ornithine ABC transporter, permease protein AotQ AND Arginine/ornithine ABC transporter, substrate-binding protein AotJ AND Histidine ABC transporter, histidine-binding periplasmic protein precursor HisJ (TC 3.A.1.3.1) AND Arginine/ornithine ABC transporter, ATP-binding protein AotP AND Lysine-arginine-ornithine-binding periplasmic protein precursor (TC 3.A.1.3.1) AND Lysine-arginine-ornithine-binding ABC transporter, substrate-binding protein ArgT (TC 3.A.1.3.1)
H2O [cytosol] + ATP [cytosol] + L-Histidine [extracellular] => ADP [cytosol] + Phosphate [cytosol] + H+ [cytosol] + L-Histidine [cytosol] (rxn05164; conditional)
  requires: Histidine ABC transporter, permease protein HisQ (TC 3.A.1.3.1) AND Histidine ABC transporter, permease protein AND Histidine ABC transporter, substrate-binding protein AND Histidine ABC transporter, histidine-binding protein (TC 3.A.1) AND Histidine ABC transporter, permease protein HisM (TC 3.A.1.3.1) AND Histidine ABC transporter, ATP-binding protein HisP (TC 3.A.1.3.1) AND Histidine, proline, and proline betaine ABC transporter, substrate-binding protein HutV AND Histidine ABC transporter, ATP-binding protein AND Histidine, proline, and proline betaine ABC transporter, permease protein HutW AND Histidine ABC transporter, substrate-binding protein HisJ (TC 3.A.1.3.1) AND Histidine, proline, and proline betaine ABC transporter, substrate-binding protein HutX AND Histidine ABC transporter, permease protein (TC 3.A.1) AND Histidine ABC transporter, histidine-binding periplasmic protein precursor HisJ (TC 3.A.1.3.1) AND Histidine transport ATP-binding protein HisP (TC 3.A.1.3.1) AND Lysine-arginine-ornithine-binding ABC transporter, substrate-binding protein ArgT (TC 3.A.1.3.1)
H2O [cytosol] + ATP [cytosol] + H2S2O3 [extracellular] => ADP [cytosol] + Phosphate [cytosol] + H+ [cytosol] + H2S2O3 [cytosol] (rxn05176; conditional)
  requires: Sulfate and thiosulfate import ATP-binding protein CysA (EC 3.6.3.25) AND Sulfate and thiosulfate binding protein CysP
H2S2O3 + O-Acetyl-L-serine + trdrd => Acetate + H+ + Sulfite + L-Cysteine + trdox (rxn05733; conditional)
  requires: Cysteine synthase (EC 2.5.1.47)
H2O [cytosol] + ATP [cytosol] + D-Methionine [extracellular] => ADP [cytosol] + Phosphate [cytosol] + H+ [cytosol] + D-Methionine [cytosol] (rxn05183; conditional)
  requires: RTX toxin transporter, ATP-binding protein AND Methionine ABC transporter permease protein AND Methionine ABC transporter substrate-binding protein
L-Proline [extracellular] + Na+ [extracellular] <=> L-Proline [cytosol] + Na+ [cytosol] (rxn05221; conditional)
  requires: Sodium/proline symporter OR Proline/sodium symporter PutP (TC 2.A.21.2.1)
H+ [extracellular] + L-Proline [extracellular] <=> H+ [cytosol] + L-Proline [cytosol] (rxn05638; conditional)
H+ [extracellular] + L-Threonine [extracellular] <=> H+ [cytosol] + L-Threonine [cytosol] (rxn05300; conditional)
  requires: L-threonine transporter, anaerobically inducible
L-Phenylalanine [extracellular] + H+ [extracellular] <=> L-Phenylalanine [cytosol] + H+ [cytosol] (rxn05306; conditional)
  requires: (Aromatic amino acid transport protein aroP AND Phenylalanine-specific permease) OR Aromatic amino acid transport protein aroP
L-Serine [extracellular] + H+ [extracellular] <=> L-Serine [cytosol] + H+ [cytosol] (rxn05307; conditional)
  requires: D-serine/D-alanine/glycine transporter OR Serine transporter
H+ [extracellular] + D-Alanine [extracellular] <=> H+ [cytosol] + D-Alanine [cytosol] (rxn05494; conditional)
  requires: Sodium:alanine symporter family protein OR (D-alanine glycine permease DagA AND D-serine/D-alanine/glycine transporter)
H2O [cytosol] + ATP [cytosol] + L-Methionine S-oxide [extracellular] => ADP [cytosol] + Phosphate [cytosol] + H+ [cytosol] + L-Methionine S-oxide [cytosol] (rxn05613; conditional)
  requires: RTX toxin transporter, ATP-binding protein AND Methionine ABC transporter permease protein AND Methionine ABC transporter substrate-binding protein
H2O [cytosol] + ATP [cytosol] + L-methionine R-oxide [extracellular] => ADP [cytosol] + Phosphate [cytosol] + H+ [cytosol] + L-methionine R-oxide [cytosol] (rxn05614; conditional)
  requires: RTX toxin transporter, ATP-binding protein AND Methionine ABC transporter permease protein AND Methionine ABC transporter substrate-binding protein
H+ [extracellular] + D-Serine [extracellular] <=> H+ [cytosol] + D-Serine [cytosol] (rxn05649; conditional)
  requires: D-serine/D-alanine/glycine transporter
L-Tryptophan [extracellular] + H+ [extracellular] <=> L-Tryptophan [cytosol] + H+ [cytosol] (rxn05663; conditional)
  requires: Tryptophan-specific transport protein OR Substrate-specific component TrpP of tryptophan ECF transporter OR Aromatic amino acid transport protein aroP OR Low affinity tryptophan permease
H+ [extracellular] + Putrescine [extracellular] => H+ [cytosol] + Putrescine [cytosol] (rxn05687; conditional)
  requires: Putrescine/proton symporter, putrescine/ornithine antiporter PotE OR Low-affinity putrescine importer PlaP OR Putrescine importer

Name of this pathway: Amino Acids and Derivatives